Reaction: ubiquinone-8 (MNXM1368798) + glycolate (MNXM222) = ubiquinol-8 (MNXM191) + glyoxylate (MNXM69)
Mass and charge balanced.
Compounds:
- ubiquinone-8 (MNXM1368798; chebi:61683), C49H74O4, charge 0, SMILES COC1=C(OC)C(=O)C(C/C=C(\C)CC/C=C(\C)CC/C=C(\C)CC/C=C(\C)CC/C=C(\C)CC/C=C(\C)CC/C=C(\C)CCC=C(C)C)=C(C)C1=O
- glycolate (MNXM222; chebi:29805), C2H3O3, charge -1, SMILES O=C([O-])CO
- ubiquinol-8 (MNXM191; chebi:61682), C49H76O4, charge 0, SMILES COC1=C(O)C(C)=C(C/C=C(\C)CC/C=C(\C)CC/C=C(\C)CC/C=C(\C)CC/C=C(\C)CC/C=C(\C)CC/C=C(\C)CCC=C(C)C)C(O)=C1OC
- glyoxylate (MNXM69; chebi:36655), C2HO3, charge -1, SMILES O=CC(=O)[O-]

The same reaction in each source database:
- BiGG: Glyoxylate + Ubiquinol-8 = Glycolate C2H3O3 + Ubiquinone-8
- ModelSEED: Glycolate + Ubiquinone-8 = Glyoxalate + Ubiquinol-8
- VMH: Ubiquinone-8 + glycolate => glyoxylate + Ubiquinol-8

Names: Glycolate oxidase; GLYCTO2

Source identifiers: BiGG GLYCTO2, ModelSEED rxn08655, VMH GLYCTO2
MetaNetX MNXR100339
